One subsystem of iEKO11_1354, a genome-scale metabolic model of Escherichia coli KO11FL: 1 reaction and 1 gene.

- 2-Oxohept-3-ene-1,7-dioate + H2O -> 2,4-Dihydroxyhept-2-enedioate in the cytosol. 2-oxo-hept-3-ene-1,7-dioate hydratase (EC 4.2.1.-), encoded by EKO11_3964. KEGG R04132; MetaNetX MNXR143260.

Subsystem: Tyrosine metabolism